Redox Signaling of NADPH Oxidases Regulates Oxidative Stress Responses, Immunity and Aging
Redox Signaling of NADPH Oxidases Regulates Oxidative Stress Responses, Immunity and Aging. Collin Y. Ewald. Antioxidants (Basel). 2018 Oct;7(10):130. PMC6210377, Figure 3

Model of BLI-3 functions This model of BLI-3 functions includes (1) ROS bursts at the cell surface to kill invading pathogens, (2) ROS as a signaling molecule from the cell surface BLI-3 to p38 MAPK signaling to SKN-1, (3) the feedback loop to MEMO-1 important for healthy aging, (4) endoplasmic reticulum localized BLI-3 to sulfenylate IRE-1 leading to TRF-1 recruitment and NSY-1 activation signaling to p38 MAPK pathway to SKN-1 orchestrating the oxidative stress response, and (5) during development BLI-3 generated ROS together with MLT-7 to crosslink collagens.
